MNXR180551: JM_Cre_733

Reaction: PMF (MNXM01) [side 1] + citrate (MNXM1107752) [side 1] + oxaloacetate (MNXM46) [side 2] = PMF (MNXM01) [side 2] + citrate (MNXM1107752) [side 2] + oxaloacetate (MNXM46) [side 1]
Mass and charge balanced. Transport between compartments.

The same reaction in each source database:
- ModelSEED rxn34088 (JM_Cre_733): Oxaloacetate [outside] + H+ [inside] + Citrate [inside] = Oxaloacetate [inside] + H+ [outside] + Citrate [outside]
